Candidate Homo sapiens genes, from OCR of the figure and alias matching: FUS, MAP4K1, DLX5, DLX6, MTOR, DLX6-AS1
Candidate Mus musculus genes, from OCR of the figure and alias matching: Fus, Map4k1, Dlx5, Dlx6, Mtor, da

Caption: (A) Overexpression of lncRNA DLX6-AS1 could recruit DNA methyltransferase 1 (DNMT1) to the promoter region of its downstream target gene LARGE. (B) lncRNA DLX6-AS1 acts as an endogenously competing RNA to sponge miRNAs. (C,D) lncRNA DLX6-AS1 can regulate the notch signaling pathway and PI3K/AKT/mTOR pathway in epithelial ovarian cancer and colorectal cancer, respectively. (E) lncRNA DLX6-AS1 indirectly binds with MAP4K1(mRNA) via FUS(protein) to increase the stability of MAP4K1 in gastric cancer. (F) lncRNA DLX6-AS1 interacts with FUS (proteins) and regulate its expression levels in breast cancer.
Paper: Strategies of LncRNA DLX6-AS1 on Study and Therapeutics. Yanyan Zhao, et al. Front Genet. 2022;13:871988. PMC9198352, F2
Pathway figure: Strategies of LncRNA DLX6-AS1 on Study and Therapeutics
